PRDM9: pathway-derived functional interactions
Reactome functional interaction network. Organism: Homo sapiens.

- PRDM9 acts on [catalysis] H3-3A, H3C1, H3C15, H4C1.